iBWG_1329: Lysine Metabolism
Organism: Escherichia coli BW2952
3 reactions and 3 genes.

- H2O + NAD+ + 5-Oxopentanoate <-> Glutarate + 2 H+ + NADH in the cytosol. Glutarate-semialdehyde:NAD+ oxidoreductase (EC 1.2.1.20), encoded by BWG_RS13295.
- ATP + CoA + Glutarate -> ADP + Glutaryl-CoA mitochondria + Phosphate in the cytosol. Glutaryl-CoA synthetase (EC 6.2.1.6), encoded by BWG_RS03305.
- 2 H2O + NAD+ + Piperideine -> 5-Aminopentanoate + H+ + NADH in the cytosol. Piperideine dehydrogenase (EC 1.5.1), encoded by BWG_RS15660.

Genes: BWG_RS13295, BWG_RS03305, BWG_RS15660